# Bolenol (USAN)
KEGG drug D03146

Properties
- Formula: C20H32O
- Exact mass: 288.2453
- Mol weight: 288.47

Efficacy
- Anabolic

Class
- Hormonal agent
- DG01590  Androgen receptor agonist
- DG01605  Anabolic steroid

Classification
- Drug groups > Hormonal agent > DG01590  Androgen receptor agonist > DG01605  Anabolic steroid

Cross-references
- CAS: 16915-78-9
- PubChem: 17397300
- LigandBox: D03146
- NIKKAJI: J9.058A
